myrtenal
Homo sapiens, Comparative Toxicogenomics Database, MeSH C061545

Myrtenal analog results in decreased activity of protein:
- TDP1 (PMID 29248742)
